SF3A3: innate immunity interactions
Curated in InnateDB. Organism: Homo sapiens.

SUZ12 physically associates with SF3A3 (physical association). anti bait coimmunoprecipitation, epithelial cell, prostate gland, PMID 24457600